Organism: Staphylococcus aureus (strain MRSA252)

Sub-pathway: deamido-NAD(+) from nicotinate D-ribonucleotide
Step 1 of 1: Probable nicotinate-nucleotide adenylyltransferase, gene nadD (SAR1671), UniProt Q6GGA7, EC 2.7.7.18
  nicotinate beta-D-ribonucleotide + ATP + H(+) = deamido-NAD(+) + diphosphate [RHEA:22860]
  Function: Catalyzes the reversible adenylation of nicotinate mononucleotide (NaMN) to nicotinic acid adenine dinucleotide (NaAD).
  Evidence for the pathway: by sequence model

Sub-pathway: NAD(+) from deamido-NAD(+) (ammonia route)
Step 1 of 1: NH(3)-dependent NAD(+) synthetase, gene nadE (SAR2005), UniProt Q6GFE4, EC 6.3.1.5
  deamido-NAD(+) + NH4(+) + ATP = AMP + diphosphate + NAD(+) + H(+) [RHEA:21188]
  Function: Catalyzes the ATP-dependent amidation of deamido-NAD to form NAD. Uses ammonia as a nitrogen source.
  Evidence for the pathway: by sequence model

Pathway: NAD(+) biosynthesis (cofactor biosynthesis) in Staphylococcus aureus (strain MRSA252).
